Organism: Homo sapiens
Source: miRTarBase
Content: experimentally tested microRNA to target interactions; genes are those of the organism named

Weak evidence from HITS-CLIP, PMID 19536157 (6):
ATP6V1A, IFRD1, ING5, PRDM12, RRM2, SLC2A8

Weak evidence from HITS-CLIP, PMID 23313552 (5):
ATXN7L3B, BRMS1L, CAPZA1, GSN, IFNAR2

Weak evidence from HITS-CLIP, PMID 23706177 (1):
MED28

Weak evidence from HITS-CLIP, PMID 23824327 (7):
MRM3, NAV1, OMA1, SLC11A1, SCIMP, MORC4, ACTR2

Weak evidence from HITS-CLIP, PMID 24906430 (1):
BTBD9

Weak evidence from HITS-CLIP, PMID 27418678 (3):
NKAIN1, ADAMTS17, ACTC1

Weak evidence from PAR-CLIP, PMID 20371350 (16):
- ATP6V1B1 (ATPase H+ transporting V1 subunit B1)
- FMNL3 (formin like 3)
- GOSR1 (golgi SNAP receptor complex member 1)
- GPR173 (G protein-coupled receptor 173)
- HES6 (hes family bHLH transcription factor 6)
- HRH2 (histamine receptor H2)
- LRRC3C (leucine rich repeat containing 3C)
- MED26 (mediator complex subunit 26)
- NCAPH (non-SMC condensin I complex subunit H)
- OTUD7B (OTU deubiquitinase 7B)
- RPH3A (rabphilin 3A)
- RRP7A (ribosomal RNA processing 7 homolog A)
- SAMD14 (sterile alpha motif domain containing 14)
- SLC27A1 (solute carrier family 27 member 1)
- SLC7A5 (solute carrier family 7 member 5)
- TRIM67 (tripartite motif containing 67)

Weak evidence from PAR-CLIP, PMID 21572407 (6):
UBXN2B, DCAF7, TMEM138, NKIRAS2, TRAPPC2, RPS6KA5

Weak evidence from PAR-CLIP, PMID 22012620 (5):
AGK, EDA2R, RPRD2, VSTM5, ZNF385A

Weak evidence from PAR-CLIP, PMID 22100165 (10):
ZDHHC3, SLC25A44, SMOC1, SH3BP5L, TCN2, CDH7, RAB6B, MED30, OSBP, HDIP1

Weak evidence from PAR-CLIP, PMID 22291592 (3):
TAGLN TMEM119 DYRK1B

Weak evidence from PAR-CLIP, PMID 23446348 (6):
- ARL5B (ARF like GTPase 5B)
- NRF1 (nuclear respiratory factor 1)
- POLR2F (RNA polymerase II, I and III subunit F)
- TMEM167A (transmembrane protein 167A)
- UBL4A (ubiquitin like 4A)
- WBP2 (WW domain binding protein 2)

Weak evidence from PAR-CLIP, PMID 23592263 (146):
ACTR3B, ADD2, AGO2, AIP, AK2, ALS2CL, ANKHD1-EIF4EBP3, ARF3, ARHGAP31, ARHGEF6, ASB16, ASTN2, ATP2A3, ATP6V1F, BCL2L1, C10orf55, C20orf96, CCND2, CD3E, CDK14, CHRDL1, CHTF8, CLSTN1, CNBP, CNOT6L,
CREB3L2, CSTF1, CTDSP2, DCX, DLX6, DNLZ, DPF1, DUSP7, EIF4EBP3, EN2, ENTPD7, EPB41L1, FAAH, FBXO44, FKBP5, G3BP1, GATA6, GATAD2A, GCDH, GFRA1, GLYR1, GPR107, GRB2, HACE1, HAP1,
HDLBP, HHIP, HLA-A, HMGA1, HOXB13, HOXB5, HOXC4, HYOU1, IGFBP4, IL2RB, IP6K1, IQSEC2, KCNA5, KCTD2, KHSRP, KIAA0513, LINC00598, LINC02691, MAT1A, MATCAP1, MIMS1, MLXIP, MRE11, MYBL1, MYH14,
NAV2, NCOR2, NDUFA5, NFAT5, NFIX, NKD1, NLGN2, NOL10, NOVA2, NRG4, NTN1, PARP11, PAX5, PDE4A, PEDS1, PEDS1-UBE2V1, PITPNM3, PLEKHG2, PNPLA6, PPFIA3, PRR12, PSMD11, PSME3, RAB5B, RAB7A,
RARA, REXO2, RNF111, RNF157, SFT2D2, SHISAL1, SIX3, SLC22A23, SLC29A1, SLC2A4, SLC35H1, SNU13, SORCS2, SP2, SRCIN1, STARD3, SUGT1, SUMO1, TBC1D25, TJP3, TLE3, TMEM37, TMEM63A, TMPRSS5, TNRC6B,
TP53, TPM2, TPM3, TRAF6, TSPYL4, TUBB2A, UBA1, UBE2S, UBE2V1, UBN2, WNT3, YAE1, ZBTB7B, ZC3H12B, ZNF134, ZNF17, ZNF619, ZNF70, ZNF710, ZNF740, ZXDB

Weak evidence from PAR-CLIP, PMID 23708386 (1):
- UCP2 (uncoupling protein 2)

Weak evidence from PAR-CLIP, PMID 24398324 (10):
CCDC50, CCDC88A, CHRM3, GIGYF1, HOXC6, IKBKG, LONRF3, MAG, SBK1, ZCCHC3

Weak evidence from PAR-CLIP, PMID 26701625 (66):
- ADGRF2P (adhesion G protein-coupled receptor F2, pseudogene)
- ELFN2 (extracellular leucine rich repeat and fibronectin type III domain containing 2)
- TRIR (telomerase RNA component interacting RNase)
- NIBAN2 (niban apoptosis regulator 2)
- MICOS10-NBL1 (MICOS10-NBL1 readthrough)
- TMEM127 (transmembrane protein 127)
- ZC3H7B (zinc finger CCCH-type containing 7B)
- TK1 (thymidine kinase 1)
- DDR1 (discoidin domain receptor tyrosine kinase 1)
- TMEM51 (transmembrane protein 51)
- PTPA (protein phosphatase 2 phosphatase activator)
- NR1H2 (nuclear receptor subfamily 1 group H member 2)
- ANKRD52 (ankyrin repeat domain 52)
- UBE2D3 (ubiquitin conjugating enzyme E2 D3)
- STX1A (syntaxin 1A)
- RBM38 (RNA binding motif protein 38)
- NTSR1 (neurotensin receptor 1)
- TUBB (tubulin beta class I)
- FOXK1 (forkhead box K1)
- PLXNA1 (plexin A1)
- NBL1 (NBL1, DAN family BMP antagonist)
- CAPN1 (calpain 1)
- NHERF1 (NHERF family PDZ scaffold protein 1)
- IST1 (IST1 factor associated with ESCRT-III)
- ADAMTSL1 (ADAMTS like 1)
- ECE1 (endothelin converting enzyme 1)
- SFN (stratifin)
- S100A16 (S100 calcium binding protein A16)
- DUSP14 (dual specificity phosphatase 14)
- MLF2 (myeloid leukemia factor 2)
- SH3BP1 (SH3 domain binding protein 1)
- NFE2L1 (NFE2 like bZIP transcription factor 1)
- UNC93B1 (unc-93B1 regulator of TLR signaling)
- SLC6A17 (solute carrier family 6 member 17)
- SENP2 (SUMO specific peptidase 2)
- TRAPPC10 (trafficking protein particle complex subunit 10)
- SSU72 (SSU72 homolog, RNA polymerase II CTD phosphatase)
- CBX2 (chromobox 2)
- MKNK2 (MAPK interacting serine/threonine kinase 2)
- FGFR1 (fibroblast growth factor receptor 1)
- HPCAL1 (hippocalcin like 1)
- CTDSP1 (CTD small phosphatase 1)
- HS6ST1 (heparan sulfate 6-O-sulfotransferase 1)
- PPP1R13L (protein phosphatase 1 regulatory subunit 13 like)
- ARHGAP39 (Rho GTPase activating protein 39)
- LASP1 (LIM and SH3 protein 1)
- YWHAZ (tyrosine 3-monooxygenase/tryptophan 5-monooxygenase activation protein zeta)
- H1-0 (H1.0 linker histone)
- SPRY4 (sprouty RTK signaling antagonist 4)
- PPP1R9B (protein phosphatase 1 regulatory subunit 9B)
- MSN (moesin)
- LSM2 (LSM2 homolog, U6 small nuclear RNA and mRNA degradation associated)
- HNRNPA0 (heterogeneous nuclear ribonucleoprotein A0)
- AP2M1 (adaptor related protein complex 2 subunit mu 1)
- GTF3C1 (general transcription factor IIIC subunit 1)
- UBR4 (ubiquitin protein ligase E3 component n-recognin 4)
- BICDL1 (BICD family like cargo adaptor 1)
- OGDH (oxoglutarate dehydrogenase)
- PGAP4 (post-GPI attachment to proteins GalNAc transferase 4)
- SNX11 (sorting nexin 11)
- KMT2D (lysine methyltransferase 2D)
- CEBPB (CCAAT enhancer binding protein beta)
- SRF (serum response factor)
- TRAF7 (TNF receptor associated factor 7)
- SEC16A (SEC16 homolog A, endoplasmic reticulum export factor)
- SPEF1 (sperm flagellar and cilia associated 1)

Weak evidence from PAR-CLIP, PMID 27292025 (13):
LNPEP ZIC2 PHB2 G6PC3 ARL6IP1 IGSF8 SERPINA1 RPL23A VSTM4 GIPC1 SIGLEC10 MARVELD1 BROX

microRNA: hsa-miR-6133
